XMP biosynthesis via salvage pathway in Streptococcus gordonii (strain Challis / ATCC 35105 / BCRC 15272 / CH1 / DL1 / V288)

Class: Purine metabolism

Sub-pathway: XMP from xanthine
Step 1 of 1: Xanthine phosphoribosyltransferase, gene xpt (SGO_1158), UniProt A8AXD5, EC 2.4.2.22
  XMP + diphosphate = xanthine + 5-phospho-alpha-D-ribose 1-diphosphate [RHEA:10800]
  Location: Cytoplasm
  Function: Converts the preformed base xanthine, a product of nucleic acid breakdown, to xanthosine 5'-monophosphate (XMP), so it can be reused for RNA or DNA synthesis.
  Evidence for the pathway: by sequence model
